Caption: Model for signalling by the ethylene receptor–CTR1 protein complex. The ethylene receptor (blue) contains one ethylene-binding site per homodimer, with ethylene binding mediated by a single copper ion (Cu) present in the ethylene-binding site. CTR1 (shown in orange) interacts with the soluble domain of the receptor and as a result of this interaction is localized to the ER. In air, the kinase domain of CTR1 actively represses ethylene responses. Binding of ethylene by the receptor leads to a conformational change in CTR1 that reduces its kinase activity, thereby relieving repression of the ethylene response pathway. Mutations in CTR1 (indicated by a white circle) can result in an ethylene-like response in air by two different mechanisms. Mutations such as ctr1-1 eliminate the kinase activity of CTR1 so that CTR1 is unable to repress the ethylene responses. Mutations such as ctr1-8 disrupt the interaction of CTR1 with the receptor, resulting in mis-localization of CTR1 to the cytosol. Loss-of-function mutations that eliminate multiple members of the ethylene receptor family (receptor Δ) also result in mis-localization of CTR1 to the cytosol. In the cytosol, CTR1 may adapt a kinase-inactive conformation (as shown here) or may not be proximate to the appropriate phosphorylation substrate (figure adapted from ).
Paper: Ethylene Signal Transduction. YI-FENG CHEN, et al. Ann Bot. 2005 May;95(6):901-915. PMC4246747, F3
Pathway figure: Ethylene Signal Transduction
